Examples of the inter-relationship between host, tumor, and environmental factors (pharmaco-epi-bio-genomic triad) that determine the response to tamoxifen in an individual patient (phenotype)
Personalized Tamoxifen: A Step Closer But Miles To Go. Aditya Bardia, et al. Clin Cancer Res. 2010 Sep 1;16(17):4308-4310. PMC2980759, F1

Examples of the inter-relationship between host, tumor, and environmental factors (pharmaco-epi-bio-genomic triad) that determine the response to tamoxifen in an individual patient (phenotype). A. Variants in genes encoding for enzymes can influence metabolism and elimination of tamoxifen (host genetic factors). B. Differences in estrogen pathway may predict sensitivity or resistance to tamoxifen and its antiestrogenic metabolites in tumor cell and its inhibition by tamoxifen metabolites (tumor biology factors). C. Environmental factors that can influence tamoxifen response.Abbreviations:Co A = Co-activatorER = Estrogen ReceptorERE = Estrogen Response ElementHER2 = Human Epidermal Growth Factor 2IGFR = Insulin Growth Factor Receptor

Possible Homo sapiens genes, matched automatically to the figure's text: CYP2D6, SRC, SULT1A1, CYP3A4
